Regulon: NorR2 regulon
Species: Photobacterium profundum SS9
Database: RegPrecise 3
Biological process: Nitrosative stress response
Effector: Nitric oxide
Regulator family: Fis
Regulator locus tag: PBPRB1897
Regulog: NorR2 - Vibrionales
Regulator type: Transcription factor
Regulation mode: repressor (activator)
Size: 3 genes in 2 operons
Method: comparative genomics reconstruction; positions are relative to the first gene's start codon

Regulated operons:
- norR2. Site: CGATGTAAAAATCACATCA at -41 (score 5.8). Genes: norR2 (PBPRB1897): anaerobic nitric oxide reductase transcription regulator, Fis family.
- hcp-hcr. Sites: TGATGTAATTATCACATCA at -169 (score 6.1); CGTTGTAATAACCACATCA at -146 (score 5.3). Genes: hcp (PBPRB1896): Hydroxylamine reductase (EC 1.7.-.-); hcr (PBPRB1895): NADH oxidoreductase hcr (EC 1.-.-.-).
